# Mitofusin-2 (gene MFN2, UniProt O95140, HMDBP08482, locus 1p36.22); also called Transmembrane GTPase MFN2

Organism: Homo sapiens
EC: 3.6.5.-
Location: Multi-pass membrane protein; Mitochondrion outer membrane
General function: Involved in GTPase activity
Specific function: Essential transmembrane GTPase, which mediates mitochondrial fusion. Fusion of mitochondria occurs in many cell types and constitutes an important step in mitochondria morphology, which is balanced between fusion and fission. MFN2 acts independently of the cytoskeleton. It therefore plays a central role in mitochondrial metabolism and may be associated with obesity and/or apoptosis processes. Overexpression induces the formation of mitochondrial networks. Plays an important role in the regulation of vascular smooth muscle cell proliferation.
Domains: Dynamin_N (PF00350), Fzo_mitofusin (PF04799)

## Associated metabolites
Guanosine triphosphate; Water; Guanosine diphosphate; Phosphate

## Gene Ontology
Biological process: mitochondrion localization; protein targeting to mitochondrion; negative regulation of smooth muscle cell proliferation; blood coagulation; negative regulation of Ras protein signal transduction; mitochondrial fusion; blastocyst formation; camera-type eye morphogenesis; mitochondrial membrane organization
Cellular component: intrinsic to mitochondrial outer membrane; microtubule cytoskeleton; cytosol; integral to membrane
Component: integral to membrane; intrinsic to membrane; organelle membrane; membrane part; membrane; mitochondrial membrane; mitochondrial outer membrane; cell part
Function: guanyl nucleotide binding; guanyl ribonucleotide binding; gtp binding; nucleoside-triphosphatase activity; gtpase activity; nucleotide binding; binding; hydrolase activity, acting on acid anhydrides; hydrolase activity, acting on acid anhydrides, in phosphorus-containing anhydrides; pyrophosphatase activity; purine nucleotide binding; hydrolase activity; catalytic activity
Molecular function: GTPase activity; GTP binding
Process: mitochondrial fusion; cellular process; cellular membrane fusion; cellular membrane organization

## References
PMID 14702039, PMID 15489334, PMID 16710414, PMID 19608861, PMID 17974005, PMID 9039502, PMID 11181170, PMID 11950885, PMID 12759376, PMID 12598526, PMID 15322553, PMID 12499352, PMID 15064763, PMID 15549395, PMID 16437557